# POLR1D
Organism: Homo sapiens
Identifier: P0DPB6
Protein name: DNA-directed RNA polymerases I and III subunit RPAC2

Regulation collected from pathway and interaction resources:
- Binding partners, no direction known: MAGEA11 [HPRD, SPIKE; PMID 16189514]; NFKBIB [CancerCellMap, HPRD, NetPath, SPIKE, Wang; PMID 14743216, 17145710]; POLR1C [BioGRID, HINT, HPRD, HuRI, IntAct, Lit-BM-17, SPIKE; PMID 37222571, 33335104, 33558764, 33558766, 33674783, 33961781, 34671025, 34675218, 34887565, 35271311, 36271492, 37165065, 8955128, 16189514, 21988832, 25416956, 32296183]

Intercellular roles and location: intracellular
NetPath pathways: Tumor necrosis factor (TNF) alpha